Receptor: acvr1l
Organism: Danio rerio

Ligands in cell-cell communication lists:
bmp15: listed by ConnectomeDB2025; inferred from the human pair; PMID 12419820
bmp2b: listed by ConnectomeDB2025; inferred from the human pair; PMID 28977600
bmp4: listed by ConnectomeDB2025; inferred from the human pair; PMID 21102460
bmp6: listed by ConnectomeDB2025; inferred from the human pair; PMID 10504300
bmp7a: listed by ConnectomeDB2025; PMID 32897189, 33827919
gdf10b: listed by ConnectomeDB2025; inferred from the human pair; PMID 22155034
gdf2 (Growth/differentiation factor 2): listed by ConnectomeDB2025; inferred from the human pair; PMID 17311849, 19996292
inhbaa: listed by ConnectomeDB2025; inferred from the human pair; PMID 32515349
inhbb: listed by ConnectomeDB2025; inferred from the human pair; PMID 32515349
tgfb1a: listed by ConnectomeDB2025; inferred from the human pair; PMID 29376829
tgfb2: listed by ConnectomeDB2025; inferred from the human pair; PMID 21102460
tgfb3: listed by ConnectomeDB2025; inferred from the human pair; PMID 29376829